Relations of Homo sapiens PI4K2A in Recon X, through Pathway Commons
The pairs below are inferred automatically from reactions and complexes. Any citations are for those, not for the pair itself.

PI4K2A catalyses a step that follows the step catalysed by CDIPT [PMID 164238, 2425833, 8110188, 8662589, 9407135, 11279162 and 1 more]; HCST [PMID 7624799, 7628435, 7713498, 8246984, 9113989, 9211928 and 5 more]; MTMR3 [PMID 7556092, 9211928, 9367159, 10224048, 10358929, 11279162 and 14 more]; PIK3C2A [PMID 7624799, 7628435, 7713498, 8246984, 9043658, 9113989 and 7 more]; PIK3C2B [PMID 7624799, 7628435, 7713498, 8246984, 9043658, 9113989 and 7 more]; PIK3C2G [PMID 7624799, 7628435, 7713498, 8246984, 9043658, 9113989 and 7 more]; PIK3C3 [PMID 7624799, 7628435, 7713498, 8246984, 9043658, 9113989 and 7 more]; PIK3CA [PMID 7624799, 7628435, 7713498, 8246984, 9043658, 9113989 and 7 more]; PIK3CB [PMID 7624799, 7628435, 7713498, 8246984, 9113989, 9211928 and 5 more]; PIK3CD [PMID 7624799, 7628435, 7713498, 8246984, 9113989, 9211928 and 5 more]; PIK3CG [PMID 7624799, 7628435, 7713498, 8246984, 9043658, 9113989 and 7 more]; PIK3R1 [PMID 7624799, 7628435, 7713498, 8246984, 9113989, 9211928 and 5 more]; PIK3R2 [PMID 7624799, 7628435, 7713498, 8246984, 9113989, 9211928 and 5 more]; PIK3R3 [PMID 7624799, 7628435, 7713498, 8246984, 9113989, 9211928 and 5 more]; PIK3R5 [PMID 7624799, 7628435, 7713498, 8246984, 9113989, 9211928 and 5 more]; PIP4K2A [PMID 9211928, 9367159, 10231032, 10358929, 11493657]; PIP4K2B [PMID 9211928, 9367159, 10231032, 10358929, 11493657]; PIP4K2C [PMID 9211928, 9367159, 10231032, 10358929, 11493657]; PIP5K1A [PMID 9211928, 9367159, 9660759, 10231032, 10358929, 11493657]; PIP5K1B [PMID 9211928, 9367159, 9660759, 10231032, 10358929, 11493657]; PIP5K1C [PMID 9211928, 9367159, 9660759, 10231032, 10358929, 11493657]; PLD2 [PMID 164238, 3135804, 8662589, 12324459].
PI4K2A catalyses a step that precedes the step catalysed by HCST [PMID 164238, 2174051, 7624799, 7713498, 8246984, 8662589 and 10 more]; INPP5B [PMID 7721860, 7761412, 9211928, 9367159, 10358929, 10764818 and 1 more]; INPP5E [PMID 7721860, 7761412, 9211928, 9367159, 10358929, 10764818 and 1 more]; OCRL [PMID 7721860, 7761412, 9211928, 9367159, 10358929, 10764818 and 1 more]; PIK3C2A [PMID 164238, 7624799, 7713498, 8246984, 8662589, 9113989 and 21 more]; PIK3C2B [PMID 164238, 7624799, 7713498, 8246984, 8662589, 9113989 and 17 more]; PIK3C2G [PMID 164238, 7624799, 7713498, 8246984, 8662589, 9113989 and 21 more]; PIK3CA [PMID 164238, 2174051, 7624799, 7713498, 8246984, 8662589 and 23 more]; PIK3CB [PMID 164238, 2174051, 7624799, 7713498, 8246984, 8662589 and 23 more]; PIK3CD [PMID 164238, 2174051, 7624799, 7713498, 8246984, 8662589 and 23 more]; PIK3CG [PMID 164238, 2174051, 7624799, 7713498, 8246984, 8662589 and 23 more]; PIK3R1 [PMID 164238, 2174051, 7624799, 7713498, 8246984, 8662589 and 23 more]; PIK3R2 [PMID 164238, 2174051, 7624799, 7713498, 8246984, 8662589 and 23 more]; PIK3R3 [PMID 164238, 2174051, 7624799, 7713498, 8246984, 8662589 and 23 more]; PIK3R5 [PMID 164238, 2174051, 7624799, 7713498, 8246984, 8662589 and 23 more]; PIP4K2A [PMID 164238, 7852364, 8662589, 8841185, 8955136, 12324459]; PIP4K2B [PMID 164238, 7852364, 8662589, 8841185, 8955136, 11279162 and 1 more]; PIP4K2C [PMID 164238, 7852364, 8662589, 8841185, 8955136, 12324459]; PIP5K1A [PMID 164238, 1850246, 1851250, 2170402, 2174884, 7852364 and 23 more]; PIP5K1B [PMID 164238, 1850246, 1851250, 2174884, 7852364, 8042983 and 26 more]; PIP5K1C [PMID 164238, 1850246, 1851250, 2174884, 7852364, 8042983 and 26 more]; PLCB3 [PMID 164238, 1644792, 2167438, 7607669, 7612006, 7633416 and 23 more]; PLCB4 [PMID 164238, 1644792, 2167438, 7607669, 7612006, 7633416 and 23 more]; PLCD1 [PMID 164238, 1644792, 2167438, 7607669, 7612006, 7633416 and 22 more]; PLCD3 [PMID 164238, 1644792, 2167438, 7607669, 7612006, 7633416 and 22 more].
PI4K2A catalyses a step that precedes the step catalysed by PLCD4 [PMID 164238, 1644792, 2167438, 7607669, 7612006, 7633416 and 22 more]; PLCE1 [PMID 164238, 1644792, 2167438, 7607669, 7612006, 7633416 and 22 more]; PLCG1 [PMID 164238, 1644792, 2167438, 7607669, 7612006, 7633416 and 23 more]; PLCG2 [PMID 164238, 1644792, 2167438, 7607669, 7612006, 7633416 and 22 more]; PLCH1 [PMID 164238, 1644792, 2167438, 7607669, 7612006, 7633416 and 22 more]; PLCH2 [PMID 164238, 1644792, 2167438, 7607669, 7612006, 7633416 and 23 more]; PLCL1 [PMID 164238, 1644792, 2167438, 7607669, 7612006, 7633416 and 22 more]; PLCXD2 [PMID 164238, 1644792, 2167438, 7607669, 7612006, 7633416 and 22 more]; PLCZ1 [PMID 164238, 1644792, 2167438, 7607669, 7612006, 7633416 and 22 more]; SYNJ1 [PMID 7721860, 7761412, 9211928, 9367159, 10358929, 10764818 and 1 more]; SYNJ2 [PMID 7721860, 7761412, 9211928, 9367159, 10358929, 10764818 and 1 more].
PI4K2A controls consumption of 1-phosphatidyl-1D-myo-inositol 3-phosphate(3-) [PMID 9211928, 9367159, 10358929]; 1-phosphatidyl-1D-myo-inositol 5-phosphate(3-) [PMID 9211928, 9367159, 10358929]; 1-phosphatidyl-1D-myo-inositol(1-) [PMID 164238, 8662589, 9405935, 10101268, 10559940, 11279162 and 2 more].
PI4K2A controls production of 1-phosphatidyl-1D-myo-inositol 3,4-bisphosphate(5-) [PMID 9211928, 9367159, 10358929]; 1-phosphatidyl-1D-myo-inositol 4,5-bisphosphate [PMID 9211928, 9367159, 10358929]; 1-phosphatidyl-1D-myo-inositol 4-phosphate(3-) [PMID 164238, 8662589, 12324459].